Fructose and mannose metabolism in Corynebacterium striatum
Subsystem of iCstr1115FB23 (BioModels MODEL2304270002), a genome-scale metabolic model of Corynebacterium striatum. It holds 9 reactions and 7 genes.

1. Mannitol-1-phosphate 5-dehydrogenase (M1PD), EC 1.1.1.17
   D-Mannitol 1-phosphate + NAD+ <-> D-Fructose 6-phosphate + H+ + NADH  (default)

2. Mannose-6-phosphate isomerase (MAN6PI), EC 5.3.1.8
   D-Mannose 6-phosphate <-> D-Fructose 6-phosphate  (default)
   Genes: manA

3. D sorbitol dehydrogenase  D fructose producing (SBTD_D2), EC 1.1.1.14, 1.1.1.15
   NAD+ + D-Sorbitol -> D-Fructose + H+ + NADH  (default)
   Genes: I6I72_RS11735

4. Hexokinase (D-fructose:ATP) (HEX7), EC 2.7.1.1, 2.7.1.4
   ATP + D-Fructose -> ADP + D-Fructose 6-phosphate + H+  (default)
   Genes: I6I72_RS04790

5. Triose-phosphate isomerase (TPI), EC 5.3.1.1
   Dihydroxyacetone phosphate <-> Glyceraldehyde 3-phosphate  (default)
   Genes: tpiA

6. GDP-mannose phyrophosphatase (GDPMNP), EC 3.6.1.-, 3.6.1.21
   GDP-D-mannose + H2O -> GMP + 2 H+ + D-Mannose 1-phosphate  (default)

7. Mannose 1 phosphate guanylyltransferase (MAN1PT), EC 2.7.7.13
   GTP + H+ + D-Mannose 1-phosphate -> GDP-D-mannose + Diphosphate  (default)
   Genes: manB

8. Mannose-1-phosphate guanylyltransferase (GDP) (MAN1PT2), EC 2.7.7.22
   GDP + H+ + D-Mannose 1-phosphate -> GDP-D-mannose + Phosphate  (default)
   Genes: manB

9. Phosphomannomutase (PMANM), EC 5.4.2.8
   D-Mannose 1-phosphate <-> D-Mannose 6-phosphate  (default)
   Genes: I6I72_RS11150 or I6I72_RS03490

Genes: I6I72_RS04790, manB, manA, I6I72_RS11150, I6I72_RS03490, I6I72_RS11735, tpiA